CEF1 (SGD:S000004826)
GO-CAM causal activity model. Organism: Saccharomyces cerevisiae S288C.

Annotated activities:
- CEF1 acts in generation of catalytic spliceosome for second transesterification step [mutant phenotype: PMID 22408182]
- CEF1 acts in mRNA splicing, via spliceosome [mutant phenotype: PMID 10092627]
Other statements:
- CEF1 (contributes to second spliceosomal transesterification activity) [mutant phenotype: PMID 22408182]
- CEF1 (part of Prp19 complex) [direct assay: PMID 10092627]
- CEF1 (part of U2-type catalytic step 1 spliceosome) [direct assay: PMID 10092627]